Curated chemical-gene interactions, Comparative Toxicogenomics Database
Organism: Rattus norvegicus

The compound results in increased expression of protein:
- Becn1 (PMID 33186601)
- Ddit4 (PMID 22689575)

The compound results in increased expression of protein modified form:
- Bid (PMID 28378122)
- Map1lc3b (PMID 32278738)

The compound results in decreased degradation of protein modified form:
- Map1lc3b (PMID 26459185)

The compound results in increased lipidation of protein:
- Map1lc3b (PMID 32525084)

Interactions in context:
- the compound promotes the reaction [Corticosterone results in decreased expression of ACAN protein] (PMID 38759937)
- the compound inhibits the reaction [AGT protein affects the localization of Calcium] (PMID 21613610)
- the compound inhibits the reaction [EGF protein results in increased phosphorylation of AKT1S1 protein] (PMID 22689575)
- the compound inhibits the reaction [maduramicin results in decreased expression of ARF6 protein] (PMID 37394175)
- the compound inhibits the reaction [protosappanin A results in increased degradation of BAX protein] (PMID 33225685)
- the compound promotes the reaction [Methamphetamine results in decreased expression of BCL2 protein] (PMID 34374793)
- the compound promotes the reaction [[lead acetate results in increased abundance of Lead] which results in increased expression of BECN1 protein] (PMID 33242459)
- [Swainsonine co-treated with the compound] results in increased expression of BECN1 protein (PMID 33186601)
- the compound inhibits the reaction [manganese chloride results in increased expression of BID protein] (PMID 28378122)
- the compound inhibits the reaction [manganese chloride results in increased expression of BID protein modified form] (PMID 28378122)
- the compound promotes the reaction [C1QTNF9 protein results in increased expression of MAP1LC3B protein modified form] (PMID 32278738)
- the compound inhibits the reaction [manganese chloride results in increased cleavage of CASP3 protein] (PMID 28378122)
- the compound promotes the reaction [Hydrogen Peroxide results in increased expression of CASP3 protein modified form] (PMID 24889822)
- the compound promotes the reaction [Methamphetamine results in increased cleavage of CASP3 protein] (PMID 34374793)
- [Swainsonine co-treated with the compound] results in increased cleavage of CASP3 protein (PMID 33186601)
- the compound inhibits the reaction [manganese chloride results in increased cleavage of CASP8 protein] (PMID 28378122)
- the compound inhibits the reaction [manganese chloride results in increased cleavage of CASP9 protein] (PMID 28378122)
- [EGF protein co-treated with the compound] results in increased expression of DDIT4 protein (PMID 22689575)
- the compound inhibits the reaction [Lidocaine results in decreased expression of [MTOR protein binds to RPTOR protein binds to MLST8 protein binds to PRAS40 protein binds to DEPTOR protein]] (PMID 37914286)
- [the compound co-treated with EGF protein] results in decreased abundance of Arginine (PMID 22689575)
- [the compound co-treated with EGF protein] results in decreased abundance of Asparagine (PMID 22689575)
- [the compound co-treated with EGF protein] results in decreased abundance of Isoleucine (PMID 22689575)
- [the compound co-treated with EGF protein] results in decreased abundance of Leucine (PMID 22689575)
- [the compound co-treated with EGF protein] results in decreased abundance of Lysine (PMID 22689575)
- [the compound co-treated with EGF protein] results in decreased abundance of Methionine (PMID 22689575)
- [the compound co-treated with EGF protein] results in decreased abundance of Ornithine (PMID 22689575)
- [the compound co-treated with EGF protein] results in decreased abundance of Phenylalanine (PMID 22689575)
- [the compound co-treated with EGF protein] results in decreased abundance of Tyrosine (PMID 22689575)
- [the compound co-treated with EGF protein] results in decreased abundance of Valine (PMID 22689575)
- [the compound co-treated with EGF protein] results in increased abundance of Aspartic Acid (PMID 22689575)
- [the compound co-treated with EGF protein] results in increased abundance of Taurine (PMID 22689575)
- the compound inhibits the reaction [EGF protein results in increased activity of and results in increased phosphorylation of RPS6KB1 protein] (PMID 22689575)
- the compound inhibits the reaction [EGF protein results in increased phosphorylation of EIF4EBP1 protein] (PMID 22689575)
- Cycloheximide inhibits the reaction [[the compound co-treated with EGF protein] results in decreased abundance of Arginine] (PMID 22689575)
- Cycloheximide inhibits the reaction [[the compound co-treated with EGF protein] results in decreased abundance of Asparagine] (PMID 22689575)
- Cycloheximide inhibits the reaction [[the compound co-treated with EGF protein] results in decreased abundance of Isoleucine] (PMID 22689575)
- Cycloheximide inhibits the reaction [[the compound co-treated with EGF protein] results in decreased abundance of Leucine] (PMID 22689575)
- Cycloheximide inhibits the reaction [[the compound co-treated with EGF protein] results in decreased abundance of Lysine] (PMID 22689575)
- Cycloheximide inhibits the reaction [[the compound co-treated with EGF protein] results in decreased abundance of Methionine] (PMID 22689575)
- Cycloheximide inhibits the reaction [[the compound co-treated with EGF protein] results in decreased abundance of Ornithine] (PMID 22689575)
- Cycloheximide inhibits the reaction [[the compound co-treated with EGF protein] results in decreased abundance of Phenylalanine] (PMID 22689575)
- Cycloheximide inhibits the reaction [[the compound co-treated with EGF protein] results in decreased abundance of Tyrosine] (PMID 22689575)
- Cycloheximide inhibits the reaction [[the compound co-treated with EGF protein] results in decreased abundance of Valine] (PMID 22689575)
- the compound inhibits the reaction [INS protein results in increased phosphorylation of EIF4EBP1 protein] (PMID 22689575)
- the compound inhibits the reaction [manganese chloride results in increased expression of FASLG protein] (PMID 28378122)
- the compound inhibits the reaction [Resveratrol inhibits the reaction [Hydrogen Peroxide results in increased acetylation of FOXO1 protein]] (PMID 24889822)
- the compound inhibits the reaction [INS protein results in increased phosphorylation of RPS6KB1 protein] (PMID 22689575)
- the compound inhibits the reaction [Lidocaine results in increased expression of MAP1LC3A protein] (PMID 37914286)
- the compound inhibits the reaction [olaparib inhibits the reaction [Hydrogen Peroxide results in increased lipidation of MAP1LC3B protein]] (PMID 36639873)
- the compound promotes the reaction [Corticosterone results in increased lipidation of MAP1LC3B protein] (PMID 38759937)
- [Doxorubicin co-treated with the compound] results in increased expression of MAP1LC3B protein (PMID 32525084)
- [Glycyrrhizic Acid co-treated with the compound] results in increased lipidation of MAP1LC3B protein (PMID 32525084)
- the compound promotes the reaction [Methamphetamine results in increased cleavage of PARP1 protein] (PMID 34374793)
- the compound inhibits the reaction [Lidocaine results in increased expression of PINK1 protein] (PMID 37914286)
- the compound inhibits the reaction [Lidocaine results in increased phosphorylation of PRKAA1 protein] (PMID 37914286)
- the compound inhibits the reaction [Resveratrol inhibits the reaction [Hydrogen Peroxide results in decreased expression of SIRT1 protein]] (PMID 24889822)
- the compound inhibits the reaction [SLC17A7 protein results in increased uptake of Excitatory Amino Acid Agents] (PMID 15860731)
- the compound inhibits the reaction [SLC17A7 protein results in increased uptake of Zinc] (PMID 15860731)
- the compound inhibits the reaction [SLC30A3 protein promotes the reaction [SLC17A7 protein results in increased uptake of Zinc]] (PMID 15860731)
- the compound inhibits the reaction [Corticosterone results in decreased expression of SQSTM1 protein] (PMID 38759937)
- the compound promotes the reaction [Hydrogen Peroxide results in increased expression of SQSTM1 protein] (PMID 24889822)
- the compound affects the reaction [N-(1,3-benzodioxol-5-ylmethyl)-2,6-dichlorobenzamide affects the reaction [Glucose affects the phosphorylation of ULK1 protein]] (PMID 29128638)

Effects on cell and tissue processes:
- the compound promotes the reaction [Resveratrol affects activation of cysteine-type endopeptidase activity], in Pituitary Gland, Cell Line, Tumor (PMID 24534837)
- the compound inhibits the reaction [N-(1,3-benzodioxol-5-ylmethyl)-2,6-dichlorobenzamide inhibits the reaction [Glucose results in increased apoptotic process]], in Heart, Myoblasts, Cell Line (PMID 29128638)
- the compound results in increased apoptotic process, in Kidney Tubules, Epithelial Cells (PMID 33186601)
- [Swainsonine co-treated with the compound] results in increased apoptotic process, in Kidney Tubules, Epithelial Cells (PMID 33186601)
- [the compound results in decreased autophagosome-lysosome fusion] which results in decreased autolysosome, in Hippocampus, Neurons, Cells, Cultured (PMID 34374793)
- the compound promotes the reaction [N-Methyl-3,4-methylenedioxyamphetamine results in increased autophagosome assembly], in Serotonergic Neurons, Cells, Cultured (PMID 26610922)
- the compound inhibits the reaction [corosolic acid inhibits the reaction [Doxorubicin results in increased autophagosome-lysosome fusion]], in Myocytes, Cardiac, Cell Line (PMID 34296331)
- the compound results in decreased autophagosome-lysosome fusion, in Hippocampus, Neurons, Cells, Cultured (PMID 34374793)
- the compound results in decreased autophagosome-lysosome fusion, in Myocytes, Cardiac, Cell Line (PMID 34296331)
- corosolic acid inhibits the reaction [Doxorubicin inhibits the reaction [the compound results in decreased autophagosome-lysosome fusion]], in Myocytes, Cardiac, Cell Line (PMID 34296331)
- Doxorubicin inhibits the reaction [the compound results in decreased autophagosome-lysosome fusion], in Myocytes, Cardiac, Cell Line (PMID 34296331)
- the compound promotes the reaction [N-Methyl-3,4-methylenedioxyamphetamine results in increased cell death], in Serotonergic Neurons, Cells, Cultured (PMID 26610922)
- the compound inhibits the reaction [N-(1,3-benzodioxol-5-ylmethyl)-2,6-dichlorobenzamide inhibits the reaction [Glucose results in decreased cell population proliferation]], in Heart, Myoblasts, Cell Line (PMID 29128638)
- [the compound results in decreased positive regulation of autophagosome maturation] which results in increased cellular response to L-glutamate, in Astrocytes, Cell Line (PMID 24675465)
- the compound inhibits the reaction [EGF protein results in increased DNA biosynthetic process], in Hepatocytes, Cells, Cultured (PMID 22689575)
- the compound inhibits the reaction [[4-Aminopyridine co-treated with Calcium Chloride] results in increased glutamate secretion], in Cerebral Cortex, Synaptosomes (PMID 33621091)
- the compound inhibits the reaction [4-Aminopyridine results in increased glutamate secretion], in Cerebral Cortex, Synaptosomes (PMID 35643327)
- the compound promotes the reaction [lappaconitine inhibits the reaction [benzyloxyaspartate promotes the reaction [4-Aminopyridine results in increased glutamate secretion]]], in Cerebral Cortex, Synaptosomes (PMID 35643327)
- the compound results in decreased lysosomal lumen acidification, in Cerebral Cortex, Astrocytes, Cells, Cultured (PMID 26459185)
- the compound inhibits the reaction [maduramicin results in increased lysosome organization], in Myocardium, Cell Line, Lysosomes (PMID 37394175)
- the compound results in decreased lysosome organization, in Myocardium, Cell Line, Lysosomes (PMID 37394175)
- the compound inhibits the reaction [maduramicin results in increased micropinocytosis], in Myocardium (PMID 33890316)
- the compound promotes the reaction [Hydrogen Peroxide results in increased mitochondria-associated endoplasmic reticulum membrane], in Retina, Cell Line, Transformed, Mitochondria (PMID 36639873)
- the compound results in increased mitochondria-associated endoplasmic reticulum membrane, in Retina, Cell Line, Transformed, Mitochondria (PMID 36639873)
- the compound inhibits the reaction [maduramicin results in increased negative regulation of cell growth], in Myocardium (PMID 33890316)
- the compound results in increased neuron death, in Cerebral Cortex, Neurons, Cells, Cultured (PMID 25461191)
- the compound promotes the reaction [Resveratrol affects positive regulation of apoptotic process], in Pituitary Gland, Cell Line, Tumor (PMID 24534837)
- the compound inhibits the reaction [Resveratrol inhibits the reaction [Hydrogen Peroxide results in decreased positive regulation of autophagosome maturation]], in Myoblasts, Cell Line (PMID 24889822)
- the compound results in decreased positive regulation of autophagosome maturation, in Astrocytes, Cell Line (PMID 24675465)
- the compound results in decreased positive regulation of autophagosome maturation, in Cerebral Cortex, Astrocytes, Cells, Cultured (PMID 26459185)
- the compound inhibits the reaction [manganese chloride results in increased positive regulation of cysteine-type endopeptidase activity involved in execution phase of apoptosis], in Astrocytes, Cell Line, Tumor (PMID 28378122)
- the compound promotes the reaction [Palmitic Acid results in increased positive regulation of cytolysis], in Myocytes, Cardiac, Cells, Cultured (PMID 32278738)
- the compound inhibits the reaction [4-Aminopyridine results in increased positive regulation of glutamate secretion, neurotransmission], in Hippocampus, Synaptosomes (PMID 28132918, 31264847)
- the compound inhibits the reaction [manganese chloride results in decreased positive regulation of mitochondrial membrane potential], in Astrocytes, Cell Line, Tumor (PMID 28378122)
- the compound inhibits the reaction [Lidocaine results in increased positive regulation of mitophagy in response to mitochondrial depolarization], in Neurons (PMID 37914286)
- the compound inhibits the reaction [manganese chloride results in increased positive regulation of release of cytochrome c from mitochondria], in Astrocytes, Cell Line, Tumor (PMID 28378122)
- the compound inhibits the reaction [maduramicin results in increased positive regulation of vacuole organization], in Myocardium (PMID 33890316)
- [the compound co-treated with Swainsonine] results in increased protein lipidation, in Kidney Tubules, Epithelial Cells (PMID 33186601)
- the compound promotes the reaction [Ethanol promotes the reaction [Mirtazapine results in increased protein lipidation]], in Embryo, Mammalian, Myoblasts, Cardiac, Cell Line (PMID 35066094)
- the compound results in increased protein lipidation, in Myocytes, Cardiac, Cell Line (PMID 33242459)
- the compound results in increased protein lipidation, in Kidney Tubules, Epithelial Cells (PMID 33186601)
- [lead acetate results in increased abundance of Lead] promotes the reaction [the compound results in increased protein lipidation], in Myocytes, Cardiac, Cell Line (PMID 33242459)
- TFEB protein promotes the reaction [the compound inhibits the reaction [corosolic acid inhibits the reaction [Doxorubicin results in increased protein lipidation involved in autophagosome assembly]]], in Myocytes, Cardiac, Cell Line (PMID 34296331)
- the compound inhibits the reaction [N-(1,3-benzodioxol-5-ylmethyl)-2,6-dichlorobenzamide inhibits the reaction [Glucose affects regulation of mitochondrial membrane potential]], in Heart, Myoblasts, Cell Line (PMID 29128638)

Compound: bafilomycin A1 (MeSH C040929)
